Phyh, phytanoyl-CoA hydroxylase (Mus musculus)
==============================================

Lipid-related gene in the LIPID MAPS Proteome Database (LMP002178). Gene ID 16922. UniProt O35386.

Synonyms: AI256161; AI265699; Lnap1; PAHX
Alternate names: phytanoyl-CoA dioxygenase, peroxisomal; phytanic acid oxidase; phytanoyl-CoA alpha-hydroxylase; lupus nephritis-associated peptide 1
Map Location: 2 A1 2
EC Number: 1.14.11.18
Catalytic Activity: Phytanoyl-CoA + 2-oxoglutarate + O(2) = 2- hydroxyphytanoyl-CoA + succinate + CO(2).
Cofactor: Name=Fe cation; Xref=ChEBI:CHEBI:24875;
Cofactor: Name=L-ascorbate; Xref=ChEBI:CHEBI:38290;
Disease: Note=Defects in Phyh are the cause of lupus nephritis, a severe autoimmune disease. Phyh could be involved in a reaction against the progression of the disease, because its expression is low in the early stage of the disease in the renal cortex of MRL/lpr mice.
Function: Converts phytanoyl-CoA to 2-hydroxyphytanoyl-CoA.
Pathway: Lipid metabolism; fatty acid metabolism.
Similarity: Belongs to the PhyH family. {ECO:0000305}.
Subcellular Location: Peroxisome.
Subunit: Interacts specifically with the immunophilin FKBP52 and PHYHIP. {ECO:0000269 PubMed:10686344}.
Tissue Specificity: Ubiquitously expressed in all tissues with significant levels detected in the embryonic and neonatal heart and liver. In the adult, significant levels are detected in the liver, kidney, heart, gut, brain and aorta. {ECO:0000269 PubMed:10686344}.
KEGG pathways: Peroxisome
Reactome pathways: Alpha-oxidation of phytanate; Peroxisomal lipid metabolism
GO function: catalytic activity (IDA); cofactor binding (IEA); L-ascorbic acid binding (IEA); metal ion binding (IEA); phytanoyl-CoA dioxygenase activity (IEA)
GO process: fatty acid alpha-oxidation (IDA); isoprenoid metabolic process (IEA); methyl-branched fatty acid metabolic process (IEA)
GO component: mitochondrion (IDA); peroxisome (TAS)
Domains: Phytanoyl-CoA dioxygenase